Set: DINNENY_STE-RADIAL_FE-DEPRIVATION_UP
Species: Arabidopsis thaliana
Database: PlantGSEA
Description: Significant up-regulation in STE of radial  in response to iron-deprivation (Table S2 PubmedID:18436742)

Little is known about the way developmental cues affect how cells interpret their environment. We characterized the transcriptional response to high salinity of different cell layers and developmental stages of the Arabidopsis root and found that transcriptional responses are highly constrained by developmental parameters. These transcriptional changes lead to the differential regulation of specific biological functions in subsets of cell layers, several of which correspond to observable physiological changes. We showed that known stress pathways primarily control semiubiquitous responses and used mutants that disrupt epidermal patterning to reveal cell-layer¨Cspecific and inter¨Ccell-layer effects. By performing a similar analysis using iron deprivation, we identified common cell-type¨Cspecific stress responses and revealed the crucial role the environment plays in defining the transcriptional outcome of cell-fate decisions
Authors: Liming Lai and Xijin Ge
Collection: Literature

Genes (455):
HSFA6B, AT1G75860, AT2G43590, VPS46.1, JAZ12, ERD9, AT4G27350, AT3G61260, ELF5A-3, ADF4, NRT1.1, JP630, WAVH1, AT4G22460, UCH3, GRF2, GRL, AT2G37870, G6PD6, NDL1, AT4G36750, AT2G16900, AT2G37110, MLO2, AT4G04460,
HSP70, AT5G25940, AT3G14840, AT2G18210, AT4G20150, EMB1144, AT4G22160, RABA1f, CRK19, AT4G33550, HB-12, AT4G22310, MYB40, ABIL1, GSTU27, RHA2B, COR314-TM2, GSTU19, AT4G24160, AT5G04750, WIH2, AT1G32700, SAG21, ECA2, NAC053,
AT1G76600, AT5G14730, RGF7, AT4G33640, AT4G23680, AT1G02360, AT2G48030, IQD12, AT5G11970, NAS4, AT3G25610, AT1G72430, AT5G42570, ATX1, AT2G36320, AT5G20090, ARA-2, TIFY10B, AT1G15370, AT1G18460, UXS5, AT3G44190, LEJ1, AT3G22540, KCS4,
MUR4, AT5G05250, AT1G15430, AT1G18980, SRF6, AT1G63840, URH1, ATHM2, PLAT2, AT2G36410, PMSR2, PMEAMT, AT5G54940, PEX4, ERD15, TLP11, OEP16-3, CP1, RHD1, ADF1, AT1G65820, ATHM3, MYB43, AT5G18900, IQD23,
AT1G01630, AT2G34585, AT5G58375, CAMBP25, AT1G36980, AT2G26390, XERICO, AT3G17410, LECRKA4.2, AT3G54120, AT2G36950, MAPKKK14, AT3G01520, GSTU10, MYB7, JAZ1, AT1G26690, ERF1-1, AT4G36500, RHA1B, GSTF8, AT2G44310, AT2G28200, DOX1, AOX1A,
CID6, AT3G03070, EDA16, MYB4, AT1G53400, AT1G07380, GALS2, RIC2, IAA2, AT3G50810, WRKY40, AT5G64880, LYM2, AT5G46910, AT3G02880, XTH16, AT5G43520, AT3G11780, FBS1, AT1G63520, AT5G52540, AT5G26740, PSK4, EXGT-A3, AT4G22820,
TMAC2, DREB1A, PER4, PERK1, AT5G50420, C4H, AT5G61820, AT1G06550, AT1G01230, IAA13, FLS5, AT1G50740, HCHIB, AT5G48740, AT5G07860, BAG3, PAL4, APG8A, RHL41, PBP1, AT4G14380, RALF1, AT5G57330, AT5G63905, AT1G24440,
AT5G54760, IAA18, A/N-InvC, RAB6A, XBAT32, ERD14, GSTU25, AtCDC48B, AT3G62860, COR47, MYB20, AT5G40690, HSP70T-2, MYB63, UBL5, AT1G51200, AT4G31340, AT4G01150, AT4G24380, RAB1A, ZFP5, UBC2, AT3G11880, AT3G11530, PFA-DSP3,
OFP2, VAG2, MSBP1, AT2G20625, AT3G11800, AT3G13650, MAPR3, GLP5, AT1G09920, JAR1, AT4G19860, AT1G44770, PI4K GAMMA 4, AT4G39675, PUX3, UCP5, PRA1.B6, AT1G15670, LOH2, RABA4B, AT1G55450, AT4G33985, RAB7B, AT2G31090, AT5G42830,
AT4G28890, AT2G44370, AT2G04800, AT1G14200, MYB77, RLP44, AT1G17080, AT5G59490, AT1G72230, AT5G61240, EMB3119, AT3G04560, KNAT7, GA2OX6, AT1G22885, NAC096, AT1G10740, AT5G66070, AT1G50670, CRK, AT1G74940, HSP101, ABCB4, RHA3A, AT4G38540,
CP12-3, ATMAP65-6, GAUT6, ARAC9, PAO4, SNRK2.10, RABG3B, MGD1, AT5G39580, SULTR1;2, AT5G01750, HIPL2, RMA1, UBC1, ARA6, MSS3, AT4G01575, ACS6, AT1G10150, PH1, 4CL5, AT1G05340, AT4G18930, CYP710A1, RAB1C,
pPLAIIIbeta, AT3G55960, MOB1-like, AT5G14510, PRA8, FQR1, AT2G26230, AT4G26710, SAMDC, AT5G57785, PFK7, NIC3, CRCK2, MAN1, AT5G46710, AT3G09020, AT1G69680, UGT74F2, DREB2A, AT5G49900, AT2G23120, MUM4, AT5G54980, ALDH2B7, AT4G05160,
AT5G42050, FRO3, AT5G12340, AT3G49840, AT1G52200, AT4G28290, BGLU16, AT5G23750, AT5G27760, AT5G28050, AT5G37740, MES7, AT5G48570, EXLA2, SDH7, RABA2D, AT4G02860, AT3G28940, AT5G24760, AT5G61530, CRK29, AT4G33150, bZIP1, AT1G15350, AT2G02960,
AT1G06840, MMZ2, CRF7, ZCF37, CBF1, BSK6, GPX5, LEA14, AT1G72500, RALFL32, AT1G76550, AT2G24040, UXS6, AT1G52910, SYP21, SYP51, GSTU22, HVA22D, AT1G02270, AT1G15400, AT5G11280, AT5G10830, AT1G49740, TEM1, RABA6a,
AT1G61660, EXLB1, HSFB2A, AT5G11070, AT2G31110, AT5G17850, LGT9, UBC7, AT5G39730, GATL10, AT5G66120, AT1G77020, AT3G48140, AT3G52360, WRKY54, LBD16, AT2G45290, AT2G39530, MEE32, AT5G47730, VPS60.1, ENDO5, IRT3, AOC3, MIF1,
AT5G60680, AT3G11150, AT1G26920, AT4G29260, B ALPHA, AT3G20510, TBL38, AP19, NOI, SAR2, AT2G28400, AT3G47210, PAHX, GPX6, AT4G27657, DHNAT1, AT2G17710, ORG1, DWF4, AGP15, PAO3, CYP81D8, GRF6, GLN1;4, RABB1C,
AT5G20500, ARA7, RVE2, CHX17, AT4G27652, SERAT2;1, BIL4, IAA12, AT1G74840, APK2B, SCPL49, AT3G15710, SMO2-1, GDI2, AT5G09760, AT3G03100, TRP1, MDAR1, AT1G47400, AT1G20490, SDRB, AT2G44300, AT5G03030, BZIP53, ATB2,
ANNAT2, RALFL24, CAM5, WLIM2a, AT1G65720, AT5G04830, bHLH39, AT4G28400, SYP71, KLCR2, AT1G14550, GGH2, PRR1, NQR, PAO2, AT1G02816, AT5G47180, HKL1, AT2G15760, NDB2, ABA4, MYB3, AT3G18280, RD2, OPT3,
NFU2, SGR4, ATR2, AT4G34630, c-NAD-MDH2
